# EHMT1
Type: protein
Organism: Homo sapiens
Identifier: Q9H9B1
Protein name: Histone-lysine N-methyltransferase EHMT1

Curated causal relations that act on it:
1. 2-cyclohexyl-6-methoxy-N-(1-propan-2-yl-4-piperidinyl)-7-[3-(1-pyrrolidinyl)propoxy]-4-quinazolinamine (chemical) down-regulates the activity of EHMT1 by chemical inhibition.
  Evidence (PMID 26320100; in vitro): Using a small-molecule screen, we found that UNC0638, a selective inhibitor of EHMT1 and EHMT2 histone methyltransferases, induces γ-globin expression.